Target: LAP3
Organism: Homo sapiens
Identifier: P28838
Protein name: Cytosol aminopeptidase

Regulation collected from pathway and interaction resources:
Signalling regulators without a cited paper, each activates LAP3: AGT, CXCL12, F2 [KEGG]
AR (Androgen receptor) regulates transcription of LAP3 [HTRIdb; PMID 20610535]
STAT1 (Signal transducer and activator of transcription 1-alpha/beta) induces transcription of LAP3 [ARACNe-GTEx, DoRothEA-A, ENCODE-proximal, ORegAnno, PAZAR, DoRothEA confidence A; PMID 22951020]

Intercellular roles and location: intracellular, receptor